Acetyl-CoA + Dihydro-lipoamide = CoA + 6-S-Acetyl-dihydro-lipoamide ( Pyruvate metabolism )

Organism: Homo sapiens
Source: INOH (Pathway Commons 12) MI0021702

Steps:

Reaction 1: Transference
CoA + 6-S-Acetyl-dihydro-lipoamide <=> Acetyl-CoA + Dihydro-lipoamide
Compartment: cell
Catalysed by: DLAT
Regulated by: PDHX
Where:
  CoA = coenzyme A
  6-S-Acetyl-dihydro-lipoamide = S(6)-acetyldihydrolipoamide
Follows, from another pathway: Malonyl-CoA = Acetyl-CoA + CO2 ( Pyruvate metabolism ); NAD+ + Dihydro-lipoamide = NADH + Lipoamide ( Pyruvate metabolism ); Pyruvic acid + Enzyme N6-(lipoyl)lysine = [dihydrolipoyllysine-residue acetyltransferase] S-acetyldihydrolipoyllysine + CO2 ( Pyruvate metabolism )

Members (2): DLAT, PDHX